Secondary bile acid biosynthesis in an organism that the file does not name
Subsystem of OptFlux repository model iCM925, a genome-scale metabolic model of an organism that the file does not name. It holds 6 reactions and 1 gene.

1. CDCTAH
   h + h2o + tdchola -> chola + taur  (cytoplasm)
   Genes: Cbei_3673

2. GCAH
   gchola + h2o -> cholate + gly + h  (cytoplasm)
   Genes: Cbei_3673

3. GDCAH
   glycdchol + h2o -> deoxchlac + gly  (cytoplasm)
   Genes: Cbei_3673

4. GHDCAH
   gdchola + h + h2o -> chola + gly  (cytoplasm)
   Genes: Cbei_3673

5. TCAH
   h2o + tchola -> cholate + h + taur  (cytoplasm)
   Genes: Cbei_3673

6. TDCAH
   h2o + taurdchol -> deoxchlac + taur  (cytoplasm)
   Genes: Cbei_3673